Pathway figure: Biosynthetic pathway of artemisinin starting from farnesyl diphosphate (FPP)
Paper: Seasonal and Differential Sesquiterpene Accumulation in Artemisia annua Suggest Selection Based on Both Artemisinin and Dihydroartemisinic Acid may Increase Artemisinin in planta. Jorge F. S. Ferreira, et al. Front Plant Sci. 2018;9:1096. PMC6102481, F1

Caption: Biosynthetic pathway of artemisinin starting from farnesyl diphosphate (FPP). 1. Amorpha-4,11-diene synthase (ADS) synthesizes the first committed product of the artemisinin pathway, AD. 2. Cytochrome P450 monooxygenase CYP71AV1 oxidizes AD to AA in three successive reactions (2, 3, and 8). CYP71AV1 is the main rate-limiting enzyme of the committed artemisinin pathway. Cytochrome P450 reductase (CPR) restores the active state of CYP71AV1. 3. AO can be produced by CYP71AV1/CRP enzymatic system, and alcohol dehydrogenase 1 (ADH1) can also make AO using AOH as a substrate. 4. AO is utilized by the enzyme artemisinic aldehyde Δ11(13) reductase (DBR2), which generates DHAO, as well as the third reaction of CYP71AV1 (7), which generates AA. 5. Aldehyde dehydrogenase 1 (ALDH1) converts DHAO to DHAA. 6–7. The conversion of DHAA into ART through the intermediate DHAAHP is postulated to be non-enzymatic, but induced only by ultraviolet light and oxygen. 8. The third reaction of CYP71AV1 converts AO into AA, diverting the pathway from producing ART and DHAA. 9. AA can be converted non-enzymatically into AB. 10. AB can be converted into AT. 11. DHAAHP may also generate DART. Once extracted from plants and purified, ART is derivatized into dihydroartemisinin (dART), then into other antimalarial drugs (e.g., artemether and artesunate), which the body metabolizes to the bioactive DART.
